Relations of Homo sapiens TMBIM4 in Comparative Toxicogenomics Database, through Pathway Commons
This database curates links between chemicals and genes. Its gene-to-gene pairs are inferred by rule, often only because both genes are linked to the same chemical, so the cited papers may not show a direct effect.

TMBIM4 has its expression controlled by INS [PMID 28628672].
TMBIM4 has its state changed by AQP7 [PMID 11972053, 32406909]; AQP9 [PMID 11972053, 19341753, 32406909]; AS3MT [PMID 28537708, 32406909]; CTSL [PMID 23968587, 32406909]; GSTO1 [PMID 16930657, 32406909]; PNP [PMID 12928150, 19248796, 32406909]; SLCO1B1 [PMID 16479312, 32406909].
TMBIM4 is affected by 3-isobutyl-1-methyl-7H-xanthine [PMID 28628672]; all-trans-retinoic acid [PMID 33167477]; arsenite(3-) [PMID 32406909]; benzo[a]pyrene [PMID 27901495]; benzo[a]pyrene diol epoxide I [PMID 20018196]; bisphenol A [PMID 25912373, 28628672, 34947998]; butanal [PMID 26079696]; carcinogenic agent [PMID 22269147]; casticin [PMID 27862857]; copper(II) sulfate [PMID 19549813, 19789285]; cyclosporin A [PMID 25562108]; dexamethasone [PMID 28628672]; dicrotophos [PMID 28302478]; dioxygen [PMID 24236059]; diuron [PMID 35967413]; doxorubicin [PMID 29803840]; indometacin [PMID 28628672]; leflunomide [PMID 28988120]; methyl methanesulfonate [PMID 23649840]; mutagen [PMID 22269147]; paracetamol [PMID 29067470]; propanal [PMID 26079696]; quercetin [PMID 21632981, 30152185]; sunitinib [PMID 31533062]; temozolomide [PMID 31758290].
TMBIM4 is affected by tunicamycin [PMID 29453283]; valproic acid [PMID 23179753, 29154799].
TMBIM4 is in a complex with G3BP1.